manganese protoporphyrin
Gallus gallus, Comparative Toxicogenomics Database, MeSH C038654

Manganese protoporphyrin results in increased expression of mRNA:
- HMOX1 (PMID 10933875)
